Kinetic measurements of one enzymatic reaction
Bacillus subtilis: [acyl-carrier-protein] S-malonyltransferase (EC 2.3.1.39), fenF (Q9R9J2), mycA (Q9R9J1). Source: FenF: servicing the Mycosubtilin synthetase assembly line in trans (PMID 17330903).
  forward direction; rate law Ping Pong Bi Bi; recombinant; pH 8.25; kcat 0.13 ± 0.01 s^-1, concentration(Acetyl-CoA) 0.0004 to 0.002025 M, Km(Acetyl-CoA) 0.00125 ± 0.00015 M, concentration(Holo-[acyl-carrier protein]) 0.0004 to 0.002025 M, kcat/Km(Holo-[acyl-carrier protein]) 160 ± 8 M^-1 s^-1, Km(Holo-[acyl-carrier protein]) 0.001013 ± 0.00014 M, concentration(unknown compound) 5e-07 M, kcat/Km(Acetyl-CoA) 100 ± 4 M^-1 s^-1
Streptomyces collinus: [acyl-carrier-protein] S-acetyltransferase (EC 2.3.1.38).
  forward direction; recombinant; pH 7.2, 30 °C; concentration(Acetyl-CoA) 1e-05 M, Km(Holo-[acyl-carrier protein]) 8.8e-06 ± 2.1e-06 M, concentration(Holo-[acyl-carrier protein]) 2e-06 to 1.1e-05 M, concentration(unknown compound) 0.03 mg/ml
Streptomyces collinus: [acyl-carrier-protein] S-acetyltransferase (EC 2.3.1.38). Source: A Streptomyces collinus thiolase with novel acetyl-CoA:acyl carrier protein transacylase activity (PMID 11570897).
  forward direction; recombinant; pH 7.2, 30 °C; Vmax 1.067e-06 mol s^-1 g^-1, concentration(unknown compound) 0.035 mg/ml, concentration(Holo-[acyl-carrier protein]) 0.00018 M, concentration(Acetyl-CoA) 1e-06 to 3e-05 M, Km(Acetyl-CoA) 4.3e-06 ± 6e-07 M, kcat 0.05083 s^-1
  forward direction; recombinant; pH 7.2, 30 °C; Km(Holo-[acyl-carrier protein]) 0.000488 ± 7.4e-05 M, concentration(unknown compound) 0.035 mg/ml, concentration(Acetyl-CoA) 1e-05 M, concentration(Holo-[acyl-carrier protein]) 3e-05 to 0.00054 M
  forward direction; recombinant; pH 7.2, 30 °C; concentration(unknown compound) 0.0175 mg/ml, concentration(Holo-[acyl-carrier protein]) 5e-06 to 0.00011 M, concentration(Acetyl-CoA) 1e-05 M, Km(Holo-[acyl-carrier protein]) 4.4e-05 ± 1.2e-05 M
  forward direction; recombinant; pH 7.2, 30 °C; concentration(unknown compound) 0.03 mg/ml, concentration(Acetyl-CoA) 1e-05 M, Km(Holo-[acyl-carrier protein]) 1.07e-05 ± 1.4e-06 M, concentration(Holo-[acyl-carrier protein]) 2e-06 to 2.5e-05 M
  forward direction; recombinant; pH 7.2, 30 °C; concentration(Holo-[acyl-carrier protein]) 0.00018 M, Km(Acetyl-CoA) 1.07e-05 ± 1.4e-06 M, concentration(Acetyl-CoA) 1e-06 to 3e-05 M, kcat 0.0225 s^-1, Vmax 4.667e-07 mol s^-1 g^-1, concentration(unknown compound) 0.03 mg/ml

Reaction: Acetyl-CoA + Holo-[acyl-carrier protein] <-> Coenzyme A + Acetyl-[acyl-carrier protein] (SABIO-RK)